A biochemical reaction

## Equation
Carbonic acid <=> CO2 + H2O

## Compounds
- H2O (C00001, H2O)
- CO2 (C00011, CO2)
- Carbonic acid (C01353, H2CO3)

## Substrate-product pairs
- CO2 / Carbonic acid (RC02807)

The reaction described above: carbonate hydro-lyase (carbon-dioxide-forming)
KEGG reaction R00132
Also called: carbonic acid hydro-lyase

## Enzymes
- carbonic anhydrase (EC 4.2.1.1)

## Orthologs
- carbonic anhydrase (CA, K01672): human CA5B, CA14, CA13, CA1, CA3, CA5A, CA6, CA7, CA8, CA9, CA12
- carbonic anhydrase (cynT, can, K01673): budding yeast NCE103; Arabidopsis BCA3, BCA6, BCA4, CA1, BCA5, CA2; E. coli can, cynT
- carbonic anhydrase (cah, K01674): Arabidopsis ACA5, ACA7, ACA2, ACA1, ACA4, ACA6, ACA3, ACA8

## Cross-references
- RHEA: 10751
